An enzyme

[Reaction]
* ATP + D-ribulose 5-phosphate = ADP + D-ribulose 1,5-bisphosphate

[Reactions in KEGG]
* ATP + D-Ribulose 5-phosphate <=> ADP + D-Ribulose 1,5-bisphosphate (R01523)

[Substrates]
* ATP; D-ribulose 5-phosphate

[Products]
* ADP; D-ribulose 1,5-bisphosphate

[Pathways]
* Carbon fixation in photosynthetic organisms (map00710)
* Metabolic pathways (map01100)
* Microbial metabolism in diverse environments (map01120)

Name of this enzyme: phosphoribulokinase
EC 2.7.1.19
Class: Transferases > Transferring phosphorus-containing groups > Phosphotransferases with an alcohol group as acceptor
Systematic name: ATP:D-ribulose-5-phosphate 1-phosphotransferase
Also called: phosphopentokinase; ribulose-5-phosphate kinase; phosphopentokinase; phosphoribulokinase (phosphorylating); 5-phosphoribulose kinase; ribulose phosphate kinase; PKK; PRuK; PRK

[Orthologs]
* phosphoribulokinase (prkA_B, K28462): E. coli prkB
* phosphoribulokinase (PRK, prk, K00855): Arabidopsis PRK

[History]
* EC 2.7.1.19 created 1961

[References]
* HURWITZ J et al. Spinach phosphoribulokinase. J Biol Chem 218:769-83 (1956) PMID:13295229
* JAKOBY WB et al. Formation of 3-phosphoglyceric acid by carbon dioxide fixation with spinach leaf enzymes. J Biol Chem 218:811-22 (1956) PMID:13295232
